One subsystem of OptFlux repository model iMA871, a genome-scale metabolic model of an organism that the file does not name: 5 reactions and 6 genes.

reaction | equation | compartment | EC | gene rule | PMID
Ribokinase | ATP_C10H16N5O13P3 + D-Ribose_C5H10O5 -> D-Ribose 5-phosphate_C5H11O8P + ADP_C10H15N5O10P2 | cytoplasm | 2.7.1.15 | g40855 | -
Phosphoglucomutase | D-Ribose 5-phosphate_C5H11O8P <-> D-Ribose 1-phosphate_C5H11O8P | cytoplasm | 5.4.2.2 | g55590 | -
D-Ribose reductase | D-Ribose_C5H10O5 + NADPH_C21H30N7O17P3 <-> Ribitol_C5H12O5 + NADP(+)_C21H28N7O17P3 | cytoplasm | 1.1.1.21 | g46249 or g53686 | -
Ribitol dehydrogenase | Ribitol_C5H12O5 + NADP(+)_C21H28N7O17P3 -> D-Ribulose_C5H10O5 + NADPH_C21H30N7O17P3 | cytoplasm | 1.1.1.56 | g192184 or g42574 | -
Ribitol dehydrogenase | Ribitol_C5H12O5 + NAD(+)_C21H27N7O14P2 -> D-Ribulose_C5H10O5 + NADH_C21H29N7O14P2 | cytoplasm | 1.1.1.56 | g192184 or g42574 | -

Subsystem: Ribose